Compound: 3',4'-Dihydroxyacetophenone
KEGG compound C10675

## Properties
Formula: C8H8O3
Exact mass: 152.0473
Mol weight: 152.15

## Cross-references
CAS: 1197-09-7
PubChem: 12858
ChEBI: 19868 69446
KNApSAcK: C00002693
PDB-CCD: HFO[PDBj]
NIKKAJI: J7.452G
